Organism: Homo sapiens
Category: Drug Action

Compounds and other labels in the diagram
Atazanavir

Pathway: Atazanavir Drug Metabolism Action Pathway (PW145163)